Relations of Homo sapiens TMEM181 in Comparative Toxicogenomics Database, through Pathway Commons

TMEM181 is affected by Aflatoxin B2 alpha [PMID 30157460]; Arsenic [PMID 25304211]; N(alpha)-methyl-L-tryptophan [PMID 31054353]; all-trans-retinoic acid [PMID 23724009, 33167477]; benzo[a]pyrene [PMID 27901495]; benzo[a]pyrene diol epoxide I [PMID 26238291]; benzo[e]pyrene [PMID 30157460]; cadmium atom [PMID 35301059]; coumestrol [PMID 19167446]; cyclosporin A [PMID 25562108]; methapyrilene [PMID 30157460]; sunitinib [PMID 31533062].